Curated chemical-gene interactions, Comparative Toxicogenomics Database
Organism: Rattus norvegicus

The compound results in increased activity of protein:
- ABCB1 (PMID 16033948)

Compound: kavain (MeSH C011889)
